N(6)-[(2S,3R)-2-amino-8-carboxyoctan-3-yl]-L-lysine residue (cpd38871) in ModelSEED biochemistry

formula C15H31N3O3R2, charge 2; SMILES *[NH2+][C@@H](CCCC[NH2+][C@H](CCCCCC(=O)[O-])[C@H](C)[NH3+])C(*)=O

Synonyms: a [protein]-N6-[(2S,3R)-2-amino-8-carboxyoctan-3-yl]-L-lysine

MetaCyc AON-Lys-Protein; ChEBI 149472

Formed in:
- H+ + 8-Amino-7-oxononanoate + NADH-P-OR-NOP + Protein-L-lysine <=> H2O + NAD-P-OR-NOP + N(6)-[(2S,3R)-2-amino-8-carboxyoctan-3-yl]-L-lysine residue (rxn58233)
Consumed in:
- H2O + CO2 + NAD-P-OR-NOP + N(6)-[(2S,3R)-2-amino-8-carboxyoctan-3-yl]-L-lysine residue <=> 3 H+ + CPD-8649 + NADH-P-OR-NOP + (7R,8S)-8-amino-7-(carboxyamino)nonanoate (rxn60402)